# C5a anaphylatoxin chemotactic receptor 1

Organism: Homo sapiens
Source: CORUM
Cell line: Saccharomyces cerevisiae
Purification: fluorescent resonance energy transfer
Reference: PMID 12835318

C5a receptors tagged with variants of the green fluorescent protein display energy transfer in intact yeast, demonstrating that mammalian accessory proteins are not required for C5a receptor oligomerization (PMID: 12835318).

Subunits (1):
- C5AR1 (complement C5a receptor 1): C5a anaphylatoxin chemotactic receptor 1

Synonyms: C5AR1 homooligomer
Functions: G protein-coupled receptor signaling pathway; complement component C5a signaling pathway
Disease: Alternative C activation is involved in the pathogenesis of ANCA-associated vasculitis. However, glucocorticoids used as treatment contribute to the morbidity and mortality of vasculitis (PMID: 28400446).
Drugs: Avacopan (CCX168) is an orally administered, selective C5a receptor inhibitor. C5a receptor inhibition with avacopan was effective in replacing high-dose glucocorticoids in treating vasculitis (PMID: 28400446).
